CDK8
Organism: Homo sapiens
Modification: phosphorylation
Protein name: Cyclin-dependent kinase 8

Substrates and sites (the sources may list a subunit or partner of the modifying enzyme):
1. AMPH: Ser272 [HPRD, PhosphoSite, phosphoELM]; Ser276 [HPRD, PhosphoSite, phosphoELM]; Ser285 [HPRD, PhosphoSite, phosphoELM]
2. CCNH: Ser5 [HPRD, KEA, PhosphoSite, SIGNOR, Sparser; PMID 10993082, 28238659, 33805800]; Ser304 [HPRD, KEA, PhosphoSite, SIGNOR, Sparser, dbPTM; PMID 10993082, 33805800]
3. CDK16: Ser169 [HPRD, PhosphoSite, phosphoELM]
4. CDKN1B: Thr187 [REACH, RLIMS-P, SIGNOR, Sparser; PMID 25818643]
5. CSNK2A1: Thr344 [HPRD, PhosphoSite, phosphoELM]; Thr360 [HPRD, PhosphoSite, phosphoELM]; Ser362 [HPRD, PhosphoSite, phosphoELM]; Ser370 [HPRD, PhosphoSite, phosphoELM]
6. CSNK2B: Ser209 [HPRD, PhosphoSite, phosphoELM]
7. DAB1: Ser491 [HPRD, PhosphoSite, phosphoELM]; Ser515 [HPRD, phosphoELM]
8. E2F1: Ser375 [HPRD, PhosphoSite, REACH, RLIMS-P, SIGNOR, Sparser, phosphoELM; PMID 18794899, 22945643, 30524203, 31248103, 32596239, 32961708]
9. ESR1: Ser104 [HPRD, PhosphoSite, phosphoELM]; Ser106 [HPRD, PhosphoSite, phosphoELM]
10. FZR1: Ser151 [HPRD, PhosphoSite, phosphoELM]; Ser163 [HPRD, PhosphoSite, phosphoELM]
11. GRIN2A: Ser1232 [HPRD, phosphoELM]
12. H3-3B: Ser11 [SIGNOR; PMID 18418385]
13. H3-4: Ser11 [SIGNOR; PMID 18418385]
14. H3C3: Ser11 [PhosphoSite, SIGNOR; PMID 18418385]
15. KIF11: Thr926 [HPRD, PhosphoSite, phosphoELM]
16. LMNA: Thr19 [HPRD, PhosphoSite, phosphoELM]; Ser22 [HPRD, PhosphoSite, phosphoELM]
17. LMNB1: Ser23 [HPRD, PhosphoSite, phosphoELM]; Ser393 [HPRD, PhosphoSite, phosphoELM]
18. MAP2K1: Thr286 [HPRD, PhosphoSite, phosphoELM]
19. MAPT: Ser537 [HPRD, PhosphoSite, phosphoELM]; Thr540 [HPRD, PhosphoSite, phosphoELM]; Thr547 [HPRD, PhosphoSite, phosphoELM]; Thr552 [HPRD, PhosphoSite, phosphoELM]; Thr566 [HPRD, PhosphoSite, phosphoELM]; Ser570 [HPRD, PhosphoSite, phosphoELM]; Thr708 [HPRD, PhosphoSite, phosphoELM]; Ser731 [HPRD, PhosphoSite, phosphoELM]; Ser739 [HPRD, PhosphoSite, phosphoELM]
20. MIR9-1HG: Ser60 [phosphoELM]
21. MYOD1: Ser201 [phosphoELM]
22. NES: Thr315 [HPRD, PhosphoSite, phosphoELM]; Thr1299 [HPRD, phosphoELM]
23. NOTCH1: Thr2511 [PhosphoSite, SIGNOR; PMID 25344755]; Ser2513 [PhosphoSite, SIGNOR; PMID 25344755]; Ser2516 [PhosphoSite, SIGNOR; PMID 25344755]
24. PAK1: Thr212 [HPRD, PhosphoSite, phosphoELM]
25. PPP1CA: Thr331 [HPRD, PhosphoSite, phosphoELM]
26. PPP1R1B: Thr75 [HPRD, PhosphoSite, phosphoELM]
27. PSEN1: Thr354 [HPRD, PhosphoSite, phosphoELM]
28. PTPN1: Ser386 [HPRD, PhosphoSite, phosphoELM]
29. RAB4A: Ser204 [HPRD, PhosphoSite, phosphoELM]
30. RB1: Ser249 [HPRD, PhosphoSite, phosphoELM]; Thr252 [HPRD, PhosphoSite, phosphoELM]; Thr373 [HPRD, PhosphoSite, phosphoELM]; Ser807 [HPRD, PhosphoSite, phosphoELM]; Ser811 [HPRD, PhosphoSite, phosphoELM]
31. RBL2: Ser413 [HPRD, PhosphoSite, phosphoELM]; Thr417 [HPRD, PhosphoSite, phosphoELM]; Thr642 [HPRD, PhosphoSite, phosphoELM]; Ser662 [HPRD, PhosphoSite, phosphoELM]; Ser688 [HPRD, PhosphoSite, phosphoELM]; Thr694 [HPRD, PhosphoSite, phosphoELM]; Ser1044 [HPRD, PhosphoSite, phosphoELM]; Ser1068 [HPRD, PhosphoSite, phosphoELM]; Ser1080 [HPRD, PhosphoSite, phosphoELM]; Thr1097 [HPRD, PhosphoSite, phosphoELM]; Ser1112 [HPRD, PhosphoSite, phosphoELM]
32. SMAD1: Ser187 [PhosphoSite, SIGNOR, phosphoELM; PMID 19914161]; Ser195 [HPRD, PhosphoSite, SIGNOR, phosphoELM; PMID 19914161, 19914168]; Ser206 [HPRD, PhosphoSite, SIGNOR, phosphoELM; PMID 19914161]; Ser214 [HPRD, PhosphoSite, SIGNOR, phosphoELM; PMID 19914161, 19914168]
33. SMAD3: Thr179 [HPRD, PhosphoSite, SIGNOR, phosphoELM; PMID 19914161]; Ser208 [HPRD, PhosphoSite, SIGNOR, phosphoELM; PMID 19914161]; Ser213 [HPRD, PhosphoSite, SIGNOR, phosphoELM; PMID 19914161, 19914168]
34. SRC: Ser75 [HPRD, PhosphoSite, phosphoELM]
35. SREBF1: Thr426 [SIGNOR, Sparser; PMID 23562092, 23730104, 23795336, 31248103]
36. STAT1: Ser727 [PhosphoSite, REACH, RLIMS-P, SIGNOR, Sparser; PMID 23352233, 24069555, 24088064, 24139904, 26182352, 28139375, 28448849, 28805801, 29239838, 31248103, 31495563, 31552016, 31717492, 34155388]
37. STMN1: Ser38 [HPRD, PhosphoSite, phosphoELM]
38. SYN1: Ser551 [HPRD, PhosphoSite, phosphoELM]
39. TP53: Ser33 [HPRD, PhosphoSite, phosphoELM]
40. YAP1: Thr119 [SIGNOR; PMID 29967145]; Ser128 [SIGNOR, Sparser; PMID 33869224, 29967145]; Ser289 [SIGNOR; PMID 29967145]; Ser367 [SIGNOR; PMID 29967145]